# C1b-C1b:O7a+*-*+S1a:C1b-C1b
KEGG reaction class RC02848 (atom-type changes at the reaction centre, the different atoms and the matched atoms)

[Substrate-product pairs]
- L-Homocysteine / O-Acetyl-L-homoserine
- L-Homocysteine / O-Succinyl-L-homoserine

[Reactions]
- O-Acetyl-L-homoserine + Hydrogen sulfide <=> L-Homocysteine + Acetate (R01287)
- O-Succinyl-L-homoserine + Hydrogen sulfide <=> L-Homocysteine + Succinate (R01288)
- O-Acetyl-L-homoserine + Thiosulfate + Thioredoxin + H+ <=> L-Homocysteine + Sulfite + Thioredoxin disulfide + Acetate (R02026)

[Pathways]
- Cysteine and methionine metabolism (rn00270)
- Sulfur metabolism (rn00920)
- Metabolic pathways (rn01100)
- Microbial metabolism in diverse environments (rn01120)

[Orthologs]
- cystathionine gamma-synthase [EC:2.5.1.48] (K01739)
- O-acetylhomoserine (thiol)-lyase [EC:2.5.1.49] (K01740)
- O-succinylhomoserine sulfhydrylase [EC:2.5.1.-] (K10764)
